Pathway figure: A Proposed Model of Seed Germination Mediated by MFT.ABA regulates MFT expression via ABI3 and ABI5 with the former acting as a repressor and the latter as a promoter
Paper: MOTHER OF FT AND TFL1 Regulates Seed Germination through a Negative Feedback Loop Modulating ABA Signaling in Arabidopsis. Wanyan Xi, et al. Plant Cell. 2010 Jun;22(6):1733-1748. PMC2910974, F7
Automatic matches of the figure's words to Homo sapiens gene names (unchecked): ABI3

Caption: A Proposed Model of Seed Germination Mediated by MFT.ABA regulates MFT expression via ABI3 and ABI5 with the former acting as a repressor and the latter as a promoter. MFT confers negative feedback regulation of the ABA signaling pathway through directly repressing ABI5. On the other hand, GA downregulates MFT expression and inhibits ABA synthesis via DELLA proteins (i.e., RGL2). Therefore, MFT serves as a mediator in response to ABA and GA signals to promote seed germination through constituting a negative feedback regulation of ABA signaling. Asterisks represent direct transcriptional regulation.[See online article for color version of this figure.]
